Robo4 and VEGF signaling pathways crosstalk
Organism: Mus musculus. WikiPathways WP3864.
Classified as: Notch signaling pathway; regulatory pathway

This pathway is based on Figure 2 of "Robo4: a guidance receptor that regulates angiogenesis." (http://www.ncbi.nlm.nih.gov/pmc/articles/PMC2637482/). The gene Robo4 plays a role in regulating vascular stability in mice. Robo4 inhibits the gene Notch1, which regulates tip cell formation, in order to create more tip cells. Robo4 also inhibits cell migration, decreasing vessel complexity. The combination of Slit2 and Robo4 inhibits the activation of Src by VEGF-165 and VEGFR2. This inhibition reduces vascular leakage of Evans Blue from retinal blood vessels. More experimentation is necessary to determine whether Robo4 will inhibit other members of the Src family.

How the pathway is wired (the order is not curated; it follows the arrows of the diagram):
1. Vegfa binds VEGFR2 (Kdr)
2. VEGFR2 (Kdr) leads to Src (inhibited by Robo4)
3. Src leads to Rac1
4. Rac1 leads to Angiogenesis (dashed line)
5. Rac1 leads to Permeability (dashed line)
6. Slit2 binds Robo4

Members (6): Robo4, Slit2, Kdr, Rac1, Vegfa, Src

References:
- Weitzman M et al. (2008) Robo4: a guidance receptor that regulates angiogenesis. Cell Adh Migr. PMID 19270536